ZPBP2 (Homo sapiens): relations recorded in Comparative Toxicogenomics Database

ZPBP2 is affected by Resveratrol [PMID 23557933]; benzo[a]pyrene [PMID 27901495]; folic acid [PMID 21867686]; valproic acid [PMID 29154799].